Reaction catalysed:
- xanthosine + S-adenosyl-L-methionine = 7-methylxanthosine + S-adenosyl-L-homocysteine
Rhea reactions: xanthosine + S-adenosyl-L-methionine = 7-methylxanthosine + S-adenosyl-L-homocysteine (RHEA:15025)
Cofactors recorded on its proteins: Mg(2+) (3)
Pathways recorded on its proteins:
- Alkaloid biosynthesis (3)

Swiss-Prot proteins (3 in 2 organisms):
- Coffea arabica (Arabian coffee): XMT1 (Q9AVK0), XMT2 (A0A096VHY7)
- Coffea canephora (Robusta coffee): XMT1 (A4GE69)

This is EC 2.1.1.158, 7-methylxanthosine synthase.
Other names: xanthosine methyltransferase; XMT; XRS1
Class: Transferases (EC 2.-.-.-) > Transferring one-carbon groups (EC 2.1.-.-) > Methyltransferases (EC 2.1.1.-)
Comments:
- The enzyme is specific for xanthosine, as XMP and xanthine cannot act as substrates.
- The enzyme does not have N(1)- or N(3)- methylation activity.
- This is the first methylation step in the production of caffeine.
